DUMP biosynthesis in Caulobacter vibrioides (strain ATCC 19089 / CIP 103742 / CB 15) (Caulobacter crescentus)

Class: Pyrimidine metabolism

Sub-pathway: dUMP from dCTP (dUTP route)
Step 2 of 2: Deoxyuridine 5'-triphosphate nucleotidohydrolase, gene dut (CC_3713), UniProt Q9A253, EC 3.6.1.23
  dUTP + H2O = dUMP + diphosphate + H(+) [RHEA:10248]
  Cofactors: Mg(2+)
  Function: This enzyme is involved in nucleotide metabolism: it produces dUMP, the immediate precursor of thymidine nucleotides and it decreases the intracellular concentration of dUTP so that uracil cannot be incorporated into DNA.
  Evidence for the pathway: by sequence model
